DNAJA2: pathway-derived functional interactions
Reactome functional interaction network. Organism: Homo sapiens.

DNAJA2 acts on and is acted on by [activation, catalysis, same complex, shared input] HSPA1B, HSPA8.
DNAJA2 acts on and is acted on by [catalysis, shared input] DNAJA1, DNAJA4.
DNAJA2 is functionally linked, without direction, to [shared input] HSP90AA1, HSP90AB1, STIP1.